Tryptophan repressor (Trp operon repressor, trpR, UniProt A0A0D6K9J3)

Organism: not recorded
Copies in the complex: 2

Reactions it takes part in:
Tryptophan repressor => Tryptophan repressor
Tryptophan repressor + L-Tryptophan => activated Tryptophan repressor

Function:
This protein is an aporepressor. When complexed with L-tryptophan it binds the operator region of the trp operon (5'-ACTAGT-'3') and prevents the initiation of transcription. The complex also regulates trp repressor biosynthesis by binding to its regulatory region (By similarity).